# alkene monooxygenase gamma subunit
KEGG ortholog K22359
Symbol: amoB
EC: 1.14.13.69

Reactions catalysed
Ethylene + Oxygen + NADH + H+ <=> Ethylene oxide + NAD+ + H2O (R05444)
Vinyl chloride + NADH + H+ + Oxygen <=> Chloroethylene oxide + NAD+ + H2O (R11901)

Pathways
Chloroalkane and chloroalkene degradation (map00625)
Metabolic pathways (map01100)
Microbial metabolism in diverse environments (map01120)

Functional classification
Enzymes > 1. Oxidoreductases > 1.14  Acting on paired donors, with incorporation or reduction of molecular oxygen > 1.14.13  With NADH or NADPH as one donor, and incorporation of one atom of oxygen into the other donor > 1.14.13.69  alkene monooxygenase

Cross-references
GO: 0018645

References
Zhou NY et al. The alkene monooxygenase from Xanthobacter strain Py2 is closely related to aromatic monooxygenases and catalyzes aromatic monohydroxylation of benzene, toluene, and phenol. Appl Environ Microbiol 65:1589-95 (1999) doi:10.1128/AEM.65.4.1589-1595.1999
